Graphical illustration of the working model
INHBA+ macrophages and Pro-inflammatory CAFs are associated with distinctive immunosuppressive tumor microenvironment in submucous Fibrosis-Derived oral squamous cell carcinoma. Simin Zhao, et al. BMC Cancer. 2025;25(NA). PMC12067746, F7

Graphical illustration of the working model. In ODSCC, upregulated INHBA mediates crosstalk between INHBA+Mac and iCAF via the INHBA-ACVR1/ACVR2A/ACVR2B ligand-receptor axis, activating the SMAD signaling pathway to induce Treg differentiation and functionally exert immunosuppressive activity

Candidate Homo sapiens genes, from OCR of the figure and alias matching: INHBA, SMAD4, FOXP3, CD4
